One subsystem of Oliveira2022 - GSM Model of the Xylella fastidiosa’s_iMS508 (BioModels MODEL2205020002), a genome-scale metabolic model of Xylella fastidiosa: 12 reactions and 6 genes.

- H2O + Linamarin <=> D-Glucose + Acetone cyanohydrin in the periplasmic. Linamarin+H2O<=>Acetonecyanohydrin+D-Glucose (EC 3.2.1.21), encoded by B9J09_RS10275 or B9J09_RS01915.
- H2O + Lotaustralin <=> (2R)-2-Hydroxy-2-methylbutanenitrile + D-Glucose in the periplasmic. Lotaustralin+H2O<=>(2R)-2-Hydroxy-2-methylbutanenitrile+D-Glucose (EC 3.2.1.21), encoded by B9J09_RS01915 or B9J09_RS10275.
- H2O + Dhurrin <=> (S)-4-Hydroxymandelonitrile + D-Glucose in the periplasmic. Dhurrin+H2O<=>(S)-4-Hydroxymandelonitrile+D-Glucose (EC 3.2.1.21), encoded by B9J09_RS01915 or B9J09_RS10275.
- 3-Cyano-L-alanine + L-Glutamate => H2O + gamma-Glutamyl-beta-cyanoalanine in the periplasmic. 3-Cyano-L-alanine+L-Glutamate=>gamma-Glutamyl-beta-cyanoalanine+H2O (EC 2.3.2.2), encoded by B9J09_RS09670.
- 3-Aminopropiononitrile + L-Glutamate => gamma-Glutamyl-beta-aminopropiononitrile + H2O in the cytoplasmic. 3-Aminopropiononitrile+L-Glutamate=>gamma-Glutamyl-beta-aminopropiononitrile+H2O (EC 2.3.2.2), encoded by B9J09_RS09670.
- 3-Aminopropiononitrile + L-Glutamate => H2O + gamma-Glutamyl-beta-aminopropiononitrile in the periplasmic. 3-Aminopropiononitrile+L-Glutamate=>gamma-Glutamyl-beta-aminopropiononitrile+H2O (EC 2.3.2.2), encoded by B9J09_RS09670.
- H2O + Amygdalin => D-Glucose + Prunasin in the periplasmic. Amygdalin+H2O=>Prunasin+D-Glucose (EC 3.2.1.21), encoded by B9J09_RS10275 or B9J09_RS01915.
- H2O + Prunasin => D-Glucose + Mandelonitrile in the periplasmic. Prunasin+H2O=>Mandelonitrile+D-Glucose (EC 3.2.1.21), encoded by B9J09_RS01915 or B9J09_RS10275.
- 5,10-Methylenetetrahydrofolate + Glycine + H2O <=> L-Serine + Tetrahydrofolate in the cytoplasmic. 5,10-Methylenetetrahydrofolate+Glycine+H2O<=>Tetrahydrofolate+L-Serine (EC 2.1.2.1), encoded by B9J09_RS09855.
- L-Glutamate + 3-Cyano-L-alanine => H2O + gamma-Glutamyl-beta-cyanoalanine in the cytoplasmic. 3-Cyano-L-alanine+L-Glutamate=>gamma-Glutamyl-beta-cyanoalanine+H2O (EC 2.3.2.2), encoded by B9J09_RS09670.
- L-Asparagine + H2O => L-Aspartate + Ammonia in the cytoplasmic. L-Asparagine+H2O=>L-Aspartate+Ammonia (EC 3.5.5.4, 3.5.1.1, 3.5.1.38), encoded by B9J09_RS09205.
- L-Aspartate + Ammonia + ATP => Diphosphate + L-Asparagine + AMP in the cytoplasmic. ATP+L-Aspartate+Ammonia=>AMP+Diphosphate+L-Asparagine (EC 6.3.5.4, 6.3.1.1), encoded by B9J09_RS00495.

Subsystem: Cyanoamino acid metabolism